LINC01929 (Homo sapiens): relations recorded in Comparative Toxicogenomics Database

LINC01929 is affected by bisphenol A [PMID 31715268]; sodium arsenite [PMID 29301061].